MNXR148214: L-cysteine-S-conjugate aryl-thiol-lyase (deaminating; pyruvate-forming)

Reaction: Thiol-containing reductant (MNXM161585) + pyruvate (MNXM23) + NH4(+) (MNXM729302) = L-Cysteine-S-conjugate (MNXM726962) + H2O (WATER)
Not balanced or not checked.
EC numbers: 4.4.1.13 (cysteine-S-conjugate beta-lyase)

The same reaction in each source database:
- KEGG R03528 (L-cysteine-S-conjugate aryl-thiol-lyase (deaminating; pyruvate-forming)): L-Cysteine-S-conjugate + H2O <=> Aryl thiol + Ammonia + Pyruvate
